SynGO synapse annotation of Dlg4
GO-CAM causal activity model. Organism: Rattus norvegicus.
Rationale: PSD-95 is concentrated within the postsynaptic density of dendritic spines in CA1 neurons of the adult rat hippocampus (P37, Figure 1C-E). The median value for the location of PSD-95 is 13.5nm from the postsynaptic membrane. "anchored component" annotation is because PSD-95 requires palmitoylation for membrane association and synaptic localization. Antibodies used in electron microscopy analyses were validated by western blot analysis of rat hippocampus and ectopic expressing in HEK cells (Figure 1) and immunogold labeling in CA1 stratum radiatum of the rat hippocampus over the course of development (Figure 4B).. Experimental description: Electron microscopy: rat hippocampus, P37, CA1 stratum radiatum

Annotated activities:
1. activity of Dlg4 [cell-based assay, confocal microscopy, electron microscopy, immunodetection assay: PMID 20357126]
   occurs in: postsynaptic density membrane (part of glutamatergic synapse (part of hippocampal formation)) [PMID 20357126]

Gene products: Dlg4